Candidate Homo sapiens genes, from OCR of the figure and alias matching: VPS4A, RAB11A, RAB2A

Caption: Proposed pathway for sorting α-syn into exosomes. Exosomes participate in the secretion of α-syn in an endosome-dependent mechanism. First, α-syn is packaged into early endosomes. Next, α-syn containing exosomes can be secreted by two pathways. With the assistance of VPS4 and SUMO, it can be secreted as exosomal cargoes upon fusion of MVBs with the cytoplasmic membrane. Alternatively, α-syn containing exosomes can be sorted into recycling endosomes and be exocytosed as secretory granules in a Rab11a-dependent way.
Paper: Potential Roles of Exosomes in Parkinson’s Disease: From Pathogenesis, Diagnosis, and Treatment to Prognosis. Haiyang Yu, et al. Front Cell Dev Biol. 2020;8:86. PMC7047039, FIGURE 3
Pathway figure: Proposed pathway for sorting Alpha-syn into exosomes
